# Fumitremorgin alkaloid biosynthesis, tryptophan + proline => fumitremorgin C/A
KEGG module M00786
Class: Pathway modules > Biosynthesis of other secondary metabolites > Biosynthesis of other fungal compounds

Reaction steps
Step 1: L-Tryptophan + L-Proline => Brevianamide F. L-Tryptophan + L-Proline + 2 ATP <=> Brevianamide F + 2 AMP + 2 Diphosphate (R10661); catalysed by brevianamide F synthase (FTMA, K18281).
Step 2: Brevianamide F => Tryprostatin B. Dimethylallyl diphosphate + Brevianamide F <=> Diphosphate + Tryprostatin B (R10340, EC 2.5.1.106); catalysed by tryprostatin B synthase (FTMPT1, K14132).
Step 3: Tryprostatin B => 6-Hydroxytryprostatin B. Tryprostatin B + [Reduced NADPH---hemoprotein reductase] + Oxygen <=> 6-Hydroxytryprostatin B + [Oxidized NADPH---hemoprotein reductase] + H2O (R10321, EC 1.14.14.118, 1.14.13.176); catalysed by tryprostatin B 6-hydroxylase (FTMC, CYP5076C, K17475).
Step 4: 6-Hydroxytryprostatin B => Tryprostatin A. S-Adenosyl-L-methionine + 6-Hydroxytryprostatin B <=> S-Adenosyl-L-homocysteine + Tryprostatin A (R10588, EC 2.1.1.293); catalysed by 6-hydroxytryprostatin B O-methyltransferase (FTMD, K18280).
Step 5: Tryprostatin A => Fumitremorgin C. Tryprostatin A + [Reduced NADPH---hemoprotein reductase] + Oxygen <=> Fumitremorgin C + [Oxidized NADPH---hemoprotein reductase] + 2 H2O (R10416, EC 1.14.19.71, 1.14.21.10); catalysed by fumitremorgin C synthase (FTME, CYP5066A, K17827).
Step 6: Fumitremorgin C => 12alpha,13alpha-Dihydroxyfumitremorgin C. Fumitremorgin C + 2 [Reduced NADPH---hemoprotein reductase] + 2 Oxygen <=> 12alpha,13alpha-Dihydroxyfumitremorgin C + 2 [Oxidized NADPH---hemoprotein reductase] + 2 H2O (R10414, EC 1.14.14.119, 1.14.13.177); catalysed by fumitremorgin C monooxygenase (FTMG, CYP5067A, K17826).
Step 7: 12alpha,13alpha-Dihydroxyfumitremorgin C => Fumitremorgin B. Dimethylallyl diphosphate + 12alpha,13alpha-Dihydroxyfumitremorgin C <=> Diphosphate + Fumitremorgin B (R10457, EC 2.5.1.110); catalysed by 12alpha,13alpha-dihydroxyfumitremorgin C prenyltransferase (FTMPT2, K14134).
Step 8: Fumitremorgin B => Verruculogen. Fumitremorgin B + 2-Oxoglutarate + 2 Oxygen + Reduced acceptor <=> Verruculogen + Succinate + CO2 + H2O + Acceptor (R10445, EC 1.14.11.38); catalysed by verruculogen synthase (FTMF, K17825).
Step 9: Verruculogen => Fumitremorgin A. Dimethylallyl diphosphate + Verruculogen <=> Diphosphate + Fumitremorgin A (R10341, EC 2.5.1.107); catalysed by verruculogen prenyltransferase (FTMPT3, K18279).

Required orthologs, block by block
Step 1: brevianamide F synthase (FTMA, K18281)
Step 2: tryprostatin B synthase (FTMPT1, K14132)
Step 3: tryprostatin B 6-hydroxylase (FTMC, CYP5076C, K17475)
Step 4: 6-hydroxytryprostatin B O-methyltransferase (FTMD, K18280)
Step 5: fumitremorgin C synthase (FTME, CYP5066A, K17827)
Step 6: fumitremorgin C monooxygenase (FTMG, CYP5067A, K17826)
Step 7: 12alpha,13alpha-dihydroxyfumitremorgin C prenyltransferase (FTMPT2, K14134)
Step 8: verruculogen synthase (FTMF, K17825)
Step 9: verruculogen prenyltransferase (FTMPT3, K18279)

Logical definition
K18281 K14132 K17475 K18280 K17827 K17826 K14134 K17825 K18279

Pathways
  Staurosporine biosynthesis (map00404)
  Metabolic pathways (map01100)
  Biosynthesis of secondary metabolites (map01110)
